estragole
Mus musculus, Comparative Toxicogenomics Database, MeSH C007633

Estragole results in increased expression of mRNA:
- Ccnb1, Ccne1, Cyp1a2 (PMID 31029721)

Interactions in context:
- flumequine promotes the reaction [estragole results in increased expression of CCNB1 mRNA] (PMID 31029721)
- [flumequine co-treated with estragole] results in increased expression of CCNE1 mRNA (PMID 31029721)
- [flumequine co-treated with estragole] results in increased expression of CYP1A2 mRNA (PMID 31029721)
- [flumequine co-treated with estragole] results in increased expression of TNF mRNA (PMID 31029721)
- [flumequine co-treated with estragole] results in decreased expression of UGT1A1 mRNA (PMID 31029721)

Effects on cell and tissue processes:
- estragole results in increased cellular response to DNA damage stimulus, in Liver (PMID 31029721)
- [flumequine co-treated with estragole] results in increased cellular response to DNA damage stimulus, in Liver (PMID 31029721)
- estragole results in increased hepatocyte proliferation, in Liver (PMID 31029721)
- [flumequine co-treated with estragole] results in increased hepatocyte proliferation, in Liver (PMID 31029721)
